xylan degradation locus of Parageobacillus thermoglucosidasius (PUL0602)

Experimentally studied polysaccharide utilization locus (dbCAN-PUL).
Substrate: xylan
Direction: degradation
Organism: Parageobacillus thermoglucosidasius
Genome: CP002835.1, 2158671-2196700
Loci: Geoth_2242-Geoth_2272
Evidence: sequence homology analysis
PMID: 26442136
CAZyme families: CE4,GH10,GH39,GH52,GH67
Paper: Complete genome sequence of Geobacillus thermoglucosidasius C56-YS93, a novel biomass degrader isolated from obsidian hot spring in Yellowstone National Park. 26442136, Stand Genomic Sci. 2015 Oct 5;10:73. doi: 10.1186/s40793-015-0031-z. eCollection 2015.

Geobacillus thermoglucosidasius C56-YS93 was one of several thermophilic organisms isolated from Obsidian Hot Spring, Yellowstone National Park, Montana, USA under permit from the National Park Service. Comparison of 16 S rRNA sequences confirmed the classification of the strain as a G. thermoglucosidasius species. The genome was sequenced, assembled, and annotated by the DOE Joint Genome Institute and deposited at the NCBI in December 2011 (CP002835). The genome of G. thermoglucosidasius C56-YS93 consists of one circular chromosome of 3,893,306 bp and two circular plasmids of 80,849 and 19,638 bp and an average G + C content of 43.93 %. G. thermoglucosidasius C56-YS93 possesses a xylan degradation cluster not found in the other G. thermoglucosidasius sequenced strains. This cluster appears to be related to the xylan degradation cluster found in G. stearothermophilus. G. thermoglucosidasius C56-YS93 possesses two plasmids not found in the other two strains. One plasmid contains a novel gene cluster coding for proteins involved in proline degradation and metabolism, the other contains a collection of mostly hypothetical proteins.

Genes in order:

Geoth_2242, 1-1500 (-): xylulokinase
Geoth_2243, 1519-2844 (-): Xylose isomerase
Geoth_2246, 5617-6279 (-): lipolytic protein G-D-S-L family
Geoth_2247, 6322-7116 (-): NGG1p interacting factor 3 protein, NIF3
Geoth_2250, 9319-10557 (+): CAZyme, GH10
Geoth_2251, 10628-11272 (-): transporter, TC 9.B.28.1.5
Geoth_2252, 11493-12338 (-): 3-oxoacyl-(acyl-carrier-protein) reductase
Geoth_2253, 12314-13429 (-): Mannonate dehydratase
Geoth_2254, 13448-14851 (-): Uronate isomerase
Geoth_2255, 14884-15582 (-): transcription factor, GntR,DBD-SUPERFAMILY + 0039384
Geoth_2256, 15715-16365 (-): 2-dehydro-3-deoxyphosphogluconate aldolase/4-hydroxy-2-oxoglutarate aldolase
Geoth_2257, 16385-17338 (-): signal transduction protein, PfkB
Geoth_2258, 17402-18913 (-): CAZyme, GH39
Geoth_2259, 18929-20980 (-): CAZyme, GH67
Geoth_2260, 20996-21886 (-): transporter, TC 3.A.1.1.9
Geoth_2261, 21900-22847 (-): transporter, TC 3.A.1.1.9
Geoth_2262, 22965-24611 (-): transporter, TC 3.A.1.1.9
Geoth_2264, 26775-27770 (-): CAZyme, GH10
Geoth_2265, 27773-29890 (-): CAZyme, GH52
Geoth_2266, 30055-30675 (-): CAZyme, CE4
Geoth_2267, 30691-31740 (-): Aldose 1-epimerase
Geoth_2268, 32087-32953 (-): transporter, TC 3.A.1.1.41
Geoth_2269, 32971-33837 (-): transporter, TC 3.A.1.1.18
Geoth_2270, 34002-35324 (-): signal transduction protein, SBP_bac_1
Geoth_2271, 35437-36225 (-): transcription factor, HTH_AraC,HTH_AraC,DBD-SUPERFAMILY + 0036286,DBD-SUPERFAMILY + 0035607
Geoth_2272, 36225-38030 (-): transporter, TC 8.A.59.2.1